PPL: pathway-derived functional interactions
Reactome functional interaction network. Organism: Homo sapiens.

PPL is acted on by [catalysis, same complex, shared input] TGM1.
PPL is acted on by [catalysis] CASP14, TGM5.
PPL is acted on by [expression control] JUND.
PPL is functionally linked, without direction, to [same complex, shared input] BTN1A1, BTN3A1, CDSN, CSTA, EVPL, IVL, KAZN, LCE1A, LCE3D, LORICRIN, PI3, RPTN, SPRR1A, SPRR1B, SPRR2A, SPRR2B, SPRR2D, SPRR2E, SPRR2F, SPRR2G, SPRR3, TCHH.